EC 1.15.1.1: superoxide dismutase (BRENDA) (part 33 of 36)
Reaction: 2 superoxide + 2 H+ = O2 + H2O2

Purification (continued):
- recombinant enzyme from Escherichia coli strain QC779; Danio rerio [Lin 2009a]
- recombinant enzyme from Pichia pastoris strain GS115 by anion exchange chromatography; Thermoascus aurantiacus, Thermochaetoides thermophila [Song 2009, Haikarainen 2014]
- recombinant enzyme from Pichia pastoris strain GS115 by dialysis and anion exchange chromatography; Thermochaetoides thermophila [Wakadkar 2010]
- recombinant enzyme with his-tag; Conticribra weissflogii [Ken 2005a]
- recombinant from Escherichia coli; Methanothermobacter thermautotrophicus [Takao 1991]
- recombinant GST-tagged SeCuZnSOD from Escherichia coli by glutathione affinity chromatography; Spirometra erinaceieuropaei [Li 2010b]
- recombinant His-tagged Cu,Zn-SOD from Escherichia coli; Citrus limon [Lin 2002]
- recombinant His-tagged enzyme 12.6fold from Escherichia coli strain BL21(DE3) by nickel affinity chromatography; Pseudoalteromonas sp. ANT506 [Wang 2016b]
- recombinant His-tagged enzyme 14fold from Escherichia coli strain strain BL21(DE3) by nickel affinity chromatography; Bacillus sp. (in: Bacteria) [Areekit 2011]
- recombinant His-tagged enzyme 25fold from Escherichia coli strain BL21(DE3) by immobilized metal-ion affinity and ion exchange chromatography, and isoelectric focusing to over 95% purity; Jatropha curcas [Ou-Yang 2013]
- recombinant His-tagged enzyme 3.2fold from Escherichia coli strain Rosetta-gami by nickel affinity chromatography; Sonneratia alba [Yang 2015]
- recombinant His-tagged enzyme by nickel affinity chromatography from Escherichia coli strain Rosetta-gami(DE3); Acidilobus saccharovorans [Slutskaya 2012]
- recombinant His-tagged enzyme from Escherichia coli; Coxiella burnetii [Brennan 2015]
- recombinant His-tagged enzyme from Escherichia coli by nickel affinity chromatography and dialysis; Curcuma aromatica [Kumar 2014]
- recombinant His-tagged enzyme from Escherichia coli strain BL21 (DE3) by nickel affinity chromatography and dialysis, anion exchange chromatography and dialysis, and ultrafiltration; Amaranthus hypochondriacus [Montero-Moran 2015]
- recombinant His-tagged enzyme from Escherichia coli strain BL21(DE3) by nickel affinity chromatography; Rhodothermus sp., Meretrix meretrix, Geobacillus sp. [Wang 2008, Gao 2012, Zhu 2013]
- recombinant His-tagged enzyme from Escherichia coli strain BL21(DE3) by nickel affinity chromatography and dialysis; Geobacillus sp. EPT3 [Zhu 2014]
- recombinant His-tagged enzyme from Escherichia coli strain BL21(DE3) by nickel affinity chromatography and ultrafiltration; Rhodotorula mucilaginosa [Kan 2017]
- recombinant His-tagged enzyme from Escherichia coli strain BL21(DE3) by nickel affinity chromatography to near homogeneity; Cenchrus americanus [Mahanty 2012]
- recombinant His-tagged enzyme from Escherichia coli strain BL21-SI by nickel affinity chromatography, dialysis, and ultrafiltration to over 97% purity; Deschampsia antarctica [Rojas-Contreras 2015]
- recombinant His-tagged enzyme from Escherichia coli strain M15 by nickel affinity chromatography, dialysis, and ultrafiltration; Caragana jubata [Kumar 2016]
- recombinant His-tagged enzyme from Escherichia coli strain Rosetta(DE3) by nickel affinity chromatography; Miscanthus x giganteus [Zeng 2015]
- recombinant His-tagged enzyme from Escherichia coli strain Rosetta-gami by nickel affinity chromatgraphy; Sonneratia alba [Zeinali 2015]
- recombinant His-tagged enzyme from Escherichia coli strain Rosetta-gami by nickel affinity chromatography; Sonneratia alba [Wang 2013]
- recombinant His-tagged enzyme from Escherichia coli strains DH5alpha and M15 by nickel affinity chromatography; Cryptosporidium parvum [Kang 2008]
- recombinant His-tagged MnSOD-2 and MnSOD-3 by nickel affinity and anion exchange chromatography, followed by gel filtration; Caenorhabditis elegans [Trinh 2008]
- recombinant His-tagged SOD from Escherichia coli strain BL21(DE3) by nickel affinity chromatography; Streptococcus mutans [De Vendittis 2010]
- recombinant His-tagged soluble chloroplastic isoform CuZn-SOD from Escherichia coli by nickel affinity chromatography; Pisum sativum [Tuteja 2015]
- recombinant His-tagged wild-type and mutant enzymes and His-tagged SOD1-Lys7 from Escherichia coli BL21(DE3) by nickel affinity chromatography; Beauveria bassiana [Xie 2010]
- recombinant His-tagged wild-type and mutant enzymes from Escherichia coli BL21(DE3) by nickel affinity chromatography; Thermus thermophilus [Li 2016c]
- recombinant His-tagged wild-type enzyme SODAp and NTD-fused N-terminal domain ntdSODAp from Escherichia coli strain BL21(DE3) by nickel affinity chromatography; Aeropyrum pernix [Li 2017]
- recombinant His6-tagged type A isozyme from Escherichia coli strain BL21(DE3) by His-trap affinity chromatography and gel filtration; Helicobacter pylori [Esposito 2008]
- recombinant MBP-tagged enzyme from Escherichia coli strain BL21(DE3) by amylose affinity chromatography; Oplegnathus fasciatus [Umasuthan 2014]
- recombinant Mn-SOD from Escherichia coli strain QC774 by anion exchange chromatography; Deinococcus radiodurans [Abreu 2008]
- recombinant MnSOD from Escherichia coli strain BL21(DE3) by glutathione affinity chromatography, cleavage of the GST fusion protein; Bambusa oldhamii [Wu 2011]
- recombinant SOD1 from Leishmania tarentolae strain P10 to 90% purity by ultracentrifugation, hydrophobic interaction chromatography and dialysis; Homo sapiens [Gazdag 2010]
- recombinant soluble Cp-icCuZnSOD by nickel affinity chromatography; Cristaria plicata [Xu 2010]
- recombinant soluble enzyme from Escherichia coli strain BL21(DE3) by nickel affinity chromatography and gel filtration; Thermus filiformis [Mandelli 2013]
- recombinant wild-type and mutant from Escherichia coli; Saccharolobus solfataricus [Yamano 1999a]
- recombinant wild-type and truncated mutant FLAG-tagged hEC-SOD enzymes from Spodoptera frugiperda Sf9 cells by affinity chromatography; Homo sapiens [Shrestha 2016]
- SOD-I; Zea mays [Baum 1983]
- SOD-I and SOD-III, of 4 isoenzymes; Pinus sylvestris [Wingsle 1991]
- SOD-II, SOD-III, SOD-IV; Zea mays [Baum 1981]
- soluble recombinant enzyme from Escherichia coli by ammonium sulfate fractionation and anion exchange chromatography to homogeneity; Hyphantria cunea [Yamamoto 2007]
- soluble recombinant enzyme SOD2 from Escherichia coli cell-free extract by dialysis, anion exchange chromatography, again dialysis, and ultrafiltration; Homo sapiens [Azadmanesh 2017]
- structural intermediate between Mn-SOD and Fe-SOD; Sinorhizobium meliloti [Santos 1999]
- var. gemmifera, 3 isoenzymes; Brassica oleracea [Walker 1991]

Renaturation:
- activity cannot be restored by Fe2+, Cu2+, Zn2+, and Cu2+/Zn2+, but by Mn2+; Nicotiana sp. [Carter 2000]
- after reconstitution with Fe3+ instead of Mn2+, the enzyme shows properties similar to Fe-SODs; Bacteroides fragilis [Gregory 1985]
- apoprotein expressed in insect cells can be restored by addition of Cu2+, fully active; Homo sapiens [Fujii 1995]
- enzyme folding and unfolding kinetic mechanism of wild-type and mutant enzymes at pH 7.8 and 25°C, role of metal ions, overview; Homo sapiens [Rumfeldt 2009]
- incubation of purified apoprotein with metal salts at ambient temperatures, no restauration of activity. Reactivation by heating apoprotein with manganese salts at elevated temperatures, both manganese and iron bind to protein, but only manganese restores activity. Mechanism of metallation; Thermus thermophilus [Whittaker 2003]
- recombinant EC-SOD refolds from inclusion bodies in E. coli after denaturing; Homo sapiens [He 2002]
- reconstitution of active enzyme after withdrawal of metal by either Mn or Fe yielding an active enzyme irrespective of the metal ion initially present; Photobacterium leiognathi, Porphyromonas gingivalis [Cass 1985, Amano 1990b]
- reconstitution of active enzyme after withdrawal of metal either with the native metal or with cadmium, chromium or iron; Pseudomonas putida [Beyer 1991]
- reconstitution of active enzyme after withdrawal of Mn2+ by addition of Mn2+ to apoprotein in 8 M urea at acid pH; Thermus aquaticus [Sato 1977]
- reconstitution of active protein after withdrawal of metal, higher activity with Mn2+, lower activity with Fe3+; Candida albicans, Sinorhizobium meliloti [Lamarre 2001, Santos 1999]
- reconstitution of enzyme demetalled with EDTA by addition of zinc and copper; Bos taurus [Michel 2005]
- reconstitution of Fe-SOD from purified recombinant apo-enzyme, apo-enzyme preparation: purified recombinant enzyme is denatured in buffer containing 50 mM acetate buffer, pH 3.8, 6 M guanidine hydrochloride, and 10 mM EDTA for 16 h at 50°C, followed by dialysis against the same buffer containing MnSO4 instead of EDTA, and removal of guanidine hydrochloride in a second dialysis step, followed by gel filtration, overview; Saccharolobus solfataricus [Yamano 1999a]
- reconstructed Fe-/Mn-SOD is almost equal to native Fe-SOD; Cinnamomum camphora [Chen 2002]
- Zn2+ inhibits reconstitution with Mn2+ or Fe3+; Bacteroides fragilis [Gregory 1985]

Application:
- the highly thermostable enzyme DaSOD might be useful for preventing the oxidation of refrigerated or frozen foods, as well as in the preparation of cosmetic and pharmaceutical products; Deschampsia antarctica [Rojas-Contreras 2015]
- agriculture (concomitant expression of superoxide dismutase and ascorbate peroxidase in potato chloroplast results in enhanced tolerance of plants to 0.25 mM methyl viologen, and visible damage in transgenic plants is one-fourth that of control. In addition, transgenic plants are more resistant to elevated temperatures); Manihot esculenta [Tang 2006]
- agriculture (enzyme is a biochemical marker sufficient to identify a trypanosomatid isolated from a plant as belonging to the genus Phytomonas); Phytomonas sp. [Marin 2004]
- agriculture (soaking fish larva in enzyme solution protects fish from 100 ppm paraquat-induced oxidative injury); Danio rerio [Ken 2003b]
- analysis (assay system based on the inhibitory effect of superoxide dismutase on the spontaneous autoxidation of 6-hydroxydopamine); Phanerodontia chrysosporium [Oeztuerk 1999]
- biotechnology (transfection of the Ctsod gene may have great potential for the genetic improvement of salt tolerance in plants); Thermochaetoides thermophila [Zhang 2011]
- diagnostics (Cu,Zn-SOD is a urinary marker of hepatic necrosis, but not hepatic fibrosis, overview); Rattus norvegicus [Smyth 2007]
- diagnostics (Cu/Zn-SOD might be used as a bioindicator of the aquatic environmental pollution and cellular stress in pearl oyster); Pinctada fucata [Zeinali 2015]
- diagnostics (the SOD in the cosmopolitan sponge Cliona celata is described as a useful biomarker for marine pollution in other marine invertebrates); Cliona celata [Zeinali 2015]
- diagnostics (the enzyme might be used to develop a biosensor for the detection of antioxidants and free radical activity); Bacillus sp. (in: Bacteria) [Areekit 2011]
- diagnostics (the variations of SOD expression pattern in yrtilus. edulis can be used as a tool for the marine environment monitoring); Mytilus edulis [Zeinali 2015]
- drug development (the enzyme is a target for development of antiangiogenic and antitumour drugs); Mus musculus [Donate 2008]
- environmental protection Cu/Zn superoxide dismutase might be used as a bioindicator of the aquatic environmental pollution and cellular stress in pearl oyster; Pinctada fucata [Anju 2013]
- medicine (SOD3 has the potential as a therapeutic drug for various diseases); Homo sapiens [Shrestha 2016]
- medicine (differences in oxidative stress between human arteries and veins are unlikely to be caused by superoxide dismutase activity. However enzyme plays an important role in amelioration of oxidative stress in both types of vessels); Homo sapiens [Guzik 2005]
- medicine (enzyme deletion mutants are avirulent in a murine model of inhaled cryptococcosis); Cryptococcus neoformans [Giles 2005]
- medicine (investigations with help of mutants to elucidate structure-function relation in familial amyotrophic lateral sclerosis); Homo sapiens [Fujii 1995]
- medicine (patients with idiopathic pulmonary fibrosis/usual interstitial pneumonia show significantly lowered immunoreactivity of extracellular superoxide dismutase in fibrotic compared to non-fibrotic areas of the diseased lung); Homo sapiens [Kinnula 2006]
- medicine (potential target for drug design); Homo sapiens [Wagner 1989]
- medicine (pronounced reaction of enzyme with sera from patients infected by Clonorchis sinensis and extensive cross-reactions with sera of patients infected by other trematodes or cestodes); Clonorchis sinensis [Li 2005b]
- medicine (recombinant protein is useful as serodiagnostic marker for identification of Aspergillus fumigatus infections, crossreactive antibodies); Aspergillus fumigatus [Holdom 2000]
- medicine (superoxide dismutase enzyme mutations causing familial amyotrophic lateral scerosis FALS cluster in protein regions influencing architectural integrity. FALS mutants H43R and A4V show reduced stability and drastically increased aggregation propensity, promoting the formation of filamentous aggregates. Free-cysteine-independent aggregation of FALS mutant enzyme is an intregral part of pathology); Homo sapiens [DiDonato 2003]
- synthesis (coexpression of enzyme and variants with yeast copper chaperone yCCS in Escherichia coli, in medium supplemented with copper and zinc, with high yield and activity); Homo sapiens [Ahl 2004]
- synthesis (production of extracellular superoxide dismutase in Pichia pastoris. Secretion of enzyme into the culture medium to a concentration of 440 mg/l and an antioxidative activity of 760 U/mg of enzyme. Transformed yeast cells are more resistant to heat shock and H2O2 oxidative stress); Homo sapiens [Chen 2006]

References:
[Wagner 1989] Wagner, U.G.; Werber, M.M.; Beck, Y.; Hartman, J.R.; Frolow, F.; Sussman, J.L. Characterization of crystals of genetically engineered human manganese superoxide dismutase (1989), J. Mol. Biol., 206, 787-788.
[Beyer 1991] Beyer, W.; Imlay, J.; Fridovich, I. SODs: varieties and distributions. X-ray crystallography of Mn-SODs and Fe-SODs (1991), Prog. Nucleic Acid Res. Mol. Biol., 40, 221-253.
[Cass 1985] Cass, A.E.G. Superoxide dismutases (1985), Top. Mol. Struct. Biol., 6, 121-156.
[Walker 1991] Walker, J.L.; McLellan, K.M.; Robinson, D.S. Isolation and purification of superoxide dismutase purified from brussels sprouts (Brassica oleracea L. var. bullata sub var. gemmifera) (1991), Food Chem., 41, 1-9.
[Takao 1991] Takao, M.; Yasui, A.; Oikawa, A. Unique characteristics of superoxide dismutase of a strictly anaerobic archaebacterium Methanobacterium thermoautotrophicum (1991), J. Biol. Chem., 266, 14151-14154.
[Wingsle 1991] Wingsle, G.; Gardeström, P.; Hällgren, J.E.; Karpinski, S. Isolation, purification, and subcellular localization of isozymes of superoxide dismutase from scots pine (Pinus sylvestris L.) needles (1991), Plant Physiol., 95, 21-28.
[Amano 1990b] Amano, A.; Shizukuishi, S.; Tamagawa, H.; Iwakura, K.; Tsunasawa, S.; Tsunemitsu, A. Characterization of superoxide dismutases purified from either anaerobically maintained or aerated Bacteroides gingivalis (1990), J. Bacteriol., 172, 1457-1463.
[Baum 1983] Baum, J.A.; Chandlee, J.M.; Scandalios, J.G. Purification and partial characterization of a genetically-defined superoxide dismutase (SOD-1) associated with maize chloroplasts (1983), Plant Physiol., 73, 31-35.
[Baum 1981] Baum, J.A.; Scandalios, J.G. Isolation and characterization of the cytosolic and mitochondrial superoxide dismutases of maize (1981), Arch. Biochem. Biophys., 206, 249-264.
[Sato 1977] Sato, S.; Harris, J.I. Superoxide dismutase from Thermus aquaticus. Isolation and characterisation of manganese and apo enzymes (1977), Eur. J. Biochem., 73, 373-381.
[Gregory 1985] Gregory, E.M. Characterization of the O2-induced manganese-containing superoxide dismutase from Bacteroides fragilis (1985), Arch. Biochem. Biophys., 238, 83-89.
[Lamarre 2001] Lamarre, C.; LeMay, J.D.; Deslauriers, N.; Bourbonnais, Y. Candida albicans expresses an unusual cytoplasmic manganese-containing superoxide dismutase (SOD3 gene product) upon the entry and during the stationary phase (2001), J. Biol. Chem., 276, 43784-43791.
[Holdom 2000] Holdom, M.D.; Lechenne, B.; Hay, R.J.; Hamilton, A.J.; Monod, M. Production and characterization of recombinant Aspergillus fumigatus Cu,Zn superoxide dismutase and its recognition by immune human sera (2000), J. Clin. Microbiol., 38, 558-562.
[Fujii 1995] Fujii, J.; Myint, T.; Seo, H.G.; Kyanoki, Y.; Ikeda, Y.; Taniguchi, N. Characterization of wild-type and amyotrophic lateral sclerosis-related mutant Cu,Zn-superoxide dismutases overproduced in baculovirus-infected insect cells (1995), J. Neurochem., 64, 1456-1461.
[He 2002] He, H.J.; Yuan, Q.S.; Yang, G.Z.; Wu, X.F. High-level expression of human extracellular superoxide dismutase in Escherichia coli and insect cells (2002), Protein Expr. Purif., 24, 13-17.
[Chen 2002] Chen, H.Y.; Hu, R.G.; Wang, B.Z.; Chen, W.F.; Liu, W.Y.; Schroder, W.; Frank, P.; Ulbrich, N. Structural studies of an eukaryotic cambialistic superoxide dismutase purified from the mature seeds of camphor tree (2002), Arch. Biochem. Biophys., 404, 218-226.
[Santos 1999] Santos, R.; Bocquet, S.; Puppo, A.; Touati, D. Characterization of an atypical superoxide dismutase from Sinorhizobium meliloti (1999), J. Bacteriol., 181, 4509-4516.
[Lin 2002] Lin, M.W.; Lin, M.T.; Lin, C.T. Copper/zinc-superoxide dismutase from lemon cDNA and enzyme stability (2002), J. Agric. Food Chem., 50, 7264-7270.
[Carter 2000] Carter, C.; Thornburg, R.W. Tobacco nectarin I. Purification and characterization as a germin-like, manganese superoxide dismutase implicated in the defense of floral reproductive tissues (2000), J. Biol. Chem., 275, 36726-36733.
[Whittaker 2003] Whittaker, J.W. The irony of manganese superoxide dismutase (2003), Biochem. Soc. Trans., 31, 1318-1321.
[Ken 2005a] Ken, C.F.; Hsiung, T.M.; Huang, Z.X.; Juang, R.H.; Lin, C.T. Characterization of Fe/Mn-superoxide dismutase from diatom Thallassiosira weissflogii: cloning, expression, and property (2005), J. Agric. Food Chem., 53, 1470-1474.
[Ken 2003b] Ken, C.F.; Lin, C.T.; Shaw, J.F.; Wu, J.L. Characterization of fish Cu/Zn-superoxide dismutase and its protection from oxidative stress (2003), Mar. Biotechnol., 5, 167-173.
[Marin 2004] Marin, C.; Rodriguez-Gonzalez, I.; Hitos, A.B.; Rosales, M.J.; Dollet, M.; Sanchez-Moreno, M. Purification and characterization of two iron superoxide dismutases of Phytomonas sp. isolated from Euphorbia characias (plant trypanosomatids) (2004), Parasitology, 129, 79-86.
[Ahl 2004] Ahl, I.M.; Lindberg, M.J.; Tibell, L.A.E. Coexpression of yeast copper chaperone (yCCS) and CuZn-superoxide dismutases in Escherichia coli yields protein with high copper contents (2004), Protein Expr. Purif., 37, 311-319.
[Michel 2005] Michel, E.; Nauser, T.; Sutter, B.; Bounds, P.L.; Koppenol, W.H. Kinetics properties of Cu,Zn-superoxide dismutase as a function of metal content (2005), Arch. Biochem. Biophys., 439, 234-240.
[Giles 2005] Giles, S.S.; Batinic-Haberle, I.; Perfect, J.R.; Cox, G.M. Cryptococcus neoformans mitochondrial superoxide dismutase: an essential link between antioxidant function and high-temperature growth (2005), Eukaryot. Cell, 4, 46-54.
[Kinnula 2006] Kinnula, V.L.; Hodgson, U.A.; Lakari, E.K.; Tan, R.J.; Sormunen, R.T.; Soini, Y.M.; Kakko, S.J.; Laitinen, T.H.; Oury, T.D.; Paeaekkoe, P.K. Extracellular superoxide dismutase has a highly specific localization in idiopathic pulmonary fibrosis/usual interstitial pneumonia (2006), Histopathology, 49, 66-74.
[Chen 2006] Chen, H.L.; Yen, C.C.; Tsai, T.C.; Yu, C.H.; Liou, Y.J.; Lai, Y.W.; Wang, M.L.; Chen, C.M. Production and characterization of human extracellular superoxide dismutase in the methylotrophic yeast Pichia pastoris (2006), J. Agric. Food Chem., 54, 8041-8047.
[DiDonato 2003] DiDonato, M.; Craig, L.; Huff, M.E.; Thayer, M.M.; Cardoso, R.M.F.; Kassmann, C.J.; Lo, T.P.; Bruns, C.K.; Powers,E.T.; Kelly, J.W.; Getzoff, E.D; Tainer, J.A. ALS Mutants o human superoxide dismutase form fibrous aggregates via framework destabilization (2003), J. Mol. Biol., 332, 601-615.
[Guzik 2005] Guzik, T.J.; Olszanecki, R.; Sadowski, J.; Kapelak, B.; Rudzi?ski, P.; Jopek, A.; Kawczynska, A.; Ryszawa, N.; Loster, J.; Jawien, J.; Czesnikiewicz-Guzik, M.; Channon, K.M.; Korbut, R. Superoxide dismutase activity and expression in human venous and arterial bypass graft vessels (2005), J. Physiol. Pharmacol., 56, 313-323.
[Li 2005b] Li, A.H.; Kong, Y.; Cho, S.H.; Lee, H.W.; Na, B.K.; Pak, J.K.; Kim, T.S. Molecular cloning and characterization of the copper/zinc and manganese superoxide dismutase genes from the human parasite Clonorchis sinensis (2005), Parasitology, 130, 687-697.
[Tang 2006] Tang, L.; Kwon, S.Y.; Kim, S.H.; Kim, J.S.; Choi, J.S.; Cho, K.Y.; Sung, C.K.; Kwak, S.S.; Lee, H.S. Enhanced tolerance of transgenic potato plants expressing both superoxide dismutase and ascorbate peroxidase in chloroplasts against oxidative stress and high temperature (2006), Plant Cell Rep., 25, 1380-1386.
[Yamano 1999a] Yamano, S.; Maruyama, T. An azide-insensitive superoxide dismutase from a hyperthermophilic archaeon, Sulfolobus solfataricus (1999), J. Biochem., 125, 186-193.
[Yamamoto 2007] Yamamoto, K.; Kimura, M.; Aso, Y.; Banno, Y.; Koga, K. Characterization of superoxide dismutase from the fall webworm, Hyphantria cunea: comparison of its properties to superoxide dismutase from the silkworm Bombyx mori (2007), Appl. Entomol. Zool., 42, 465-472.
[Abreu 2008] Abreu, I.A.; Hearn, A.; An, H.; Nick, H.S.; Silverman, D.N.; Cabelli, D.E. The kinetic mechanism of manganese-containing superoxide dismutase from Deinococcus radiodurans: a specialized enzyme for the elimination of high superoxide concentrations (2008), Biochemistry, 47, 2350-2356.
[Esposito 2008] Esposito, L.; Seydel, A.; Aiello, R.; Sorrentino, G.; Cendron, L.; Zanotti, G.; Zagari, A. The crystal structure of the superoxide dismutase from Helicobacter pylori reveals a structured C-terminal extension (2008), Biochim. Biophys. Acta, 1784, 1601-1606.
[Donate 2008] Donate, F.; Juarez, J.C.; Burnett, M.E.; Manuia, M.M.; Guan, X.; Shaw, D.E.; Smith, E.L.; Timucin, C.; Braunstein, M.J.; Batuman, O.A.; Mazar, A.P. Identification of biomarkers for the antiangiogenic and antitumour activity of the superoxide dismutase 1 (SOD1) inhibitor tetrathiomolybdate (ATN-224) (2008), Br. J. Cancer, 98, 776-783.
[Smyth 2007] Smyth, R.; Munday, M.R.; York, M.J.; Clarke, C.J.; Dare, T.; Turton, J.A. Comprehensive characterization of serum clinical chemistry parameters and the identification of urinary superoxide dismutase in a carbon tetrachloride-induced model of hepatic fibrosis in the female Hanover Wistar rat (2007), Int. J. Exp. Pathol., 88, 361-376.
[Wang 2008] Wang, X.; Yang, H.; Ruan, L.; Liu, X.; Li, F.; Xu, X. Cloning and characterization of a thermostable superoxide dismutase from the thermophilic bacterium Rhodothermus sp. XMH10 (2008), J. Ind. Microbiol. Biotechnol., 35, 133-139.
[Trinh 2008] Trinh, C.H.; Hunter, T.; Stewart, E.E.; Phillips, S.E.; Hunter, G.J. Purification, crystallization and X-ray structures of the two manganese superoxide dismutases from Caenorhabditis elegans (2008), Acta Crystallogr. Sect. F, 64, 1110-1114.
[Lin 2009a] Lin, C.T.; Tseng, W.C.; Hsiao, N.W.; Chang, H.H.; Ken, C.F. Characterization, molecular modelling and developmental expression of zebrafish manganese superoxide dismutase (2009), Fish Shellfish Immunol., 27, 318-324.
[Song 2009] Song, N.N.; Zheng, Y.; E, S.J.; Li, D.C. Cloning, expression, and characterization of thermostable manganese superoxide dismutase from Thermoascus aurantiacus var. levisporus (2009), J. Microbiol., 47, 123-130.
[Rumfeldt 2009] Rumfeldt, J.A.; Lepock, J.R.; Meiering, E.M. Unfolding and folding kinetics of amyotrophic lateral sclerosis-associated mutant Cu,Zn superoxide dismutases (2009), J. Mol. Biol., 385, 278-298.
[Kang 2008] Kang, J.M.; Cheun, H.I.; Kim, J.; Moon, S.U.; Park, S.J.; Kim, T.S.; Sohn, W.M.; Na, B.K. Identification and characterization of a mitochondrial iron-superoxide dismutase of Cryptosporidium parvum (2008), Parasitol. Res., 103, 787-795.
[Wakadkar 2010] Wakadkar, S.; Zhang, L.Q.; Li, D.C.; Haikarainen, T.; Dhavala, P.; Papageorgiou, A.C. Expression, purification and crystallization of Chaetomium thermophilum Cu,Zn superoxide dismutase (2010), Acta Crystallogr. Sect. F, 66, 1089-1092.
[Gazdag 2010] Gazdag, E.M.; Cirstea, I.C.; Breitling, R.; Lukes, J.; Blankenfeldt, W.; Alexandrov, K. Purification and crystallization of human Cu/Zn superoxide dismutase recombinantly produced in the protozoan Leishmania tarentolae (2010), Acta Crystallogr. Sect. F, 66, 871-877.
[Zhang 2011] Zhang, L.Q.; Guo, F.X.; Xian, H.Q.; Wang, X.J.; Li, A.N.; Li, D.C. Expression of a novel thermostable Cu, Zn-superoxide dismutase from Chaetomium thermophilum in Pichia pastoris and its antioxidant properties (2011), Biotechnol. Lett., 33, 1127-1132.
[Xie 2010] Xie, X.; Ying, S.; Feng, M. Characterization of a new Cu/Zn-superoxide dismutase from Beauveria bassiana and two site-directed mutations crucial to its antioxidation activity without chaperon (2010), Enzyme Microb. Technol., 46, 217-222.
[Xu 2010] Xu, H.H.; Ma, H.; Hu, B.Q.; Lowrie, D.B.; Fan, X.Y.; Wen, C.G. Molecular cloning, identification and functional characterization of a novel intracellular Cu-Zn superoxide dismutase from the freshwater mussel Cristaria plicata (2010), Fish Shellfish Immunol., 29, 615-622.
[De Vendittis 2010] De Vendittis, A.; Amato, M.; Mickniewicz, A.; Parlato, G.; De Angelis, A.; Castellano, I.; Rullo, R.; Riccitiello, F.; Rengo, S.; Masullo, M.; De Vendittis, E. Regulation of the properties of superoxide dismutase from the dental pathogenic microorganism Streptococcus mutans by iron- and manganese-bound co-factor (2010), Mol. Biosyst., 6, 1973-1982.
[Li 2010b] Li, A.H.; Na, B.K.; Ahn, S.K.; Cho, S.H.; Pak, J.H.; Park, Y.K.; Kim, T.S. Functional expression and characterization of a cytosolic copper/zinc-superoxide dismutase of Spirometra erinacei (2010), Parasitol. Res., 106, 627-635.
[Wu 2011] Wu, T.H.; Liao, M.H.; Kuo, W.Y.; Huang, C.H.; Hsieh, H.L.; Jinn, T.L. Characterization of copper/zinc and manganese superoxide dismutase in green bamboo (Bambusa oldhamii): Cloning, expression and regulation (2011), Plant Physiol. Biochem., 49, 195-200.
[Slutskaya 2012] Slutskaya, E.S.; Bezsudnova, E.Y.; Mardanov, A.V.; Safenkova, I.V.; Kleimenov, S.Y.; Chebotareva, N.A.; Gumerov, V.M.; Ravin, N.V.; Skryabin, K.G.; Popov, V.O. Iron-dependent superoxide dismutase from novel thermoacidophilic crenarchaeon Acidilobus saccharovorans: from gene to active enzyme (2012), Biochemistry (Moscow), 77, 1368-1376.
[Haikarainen 2014] Haikarainen, T.; Frioux, C.; Zhnag, L.Q.; Li, D.C.; Papageorgiou, A.C. Crystal structure and biochemical characterization of a manganese superoxide dismutase from Chaetomium thermophilum (2014), Biochim. Biophys. Acta, 1844, 422-429.
[Ou-Yang 2013] Ou-Yang, C.; Cai, F.; Gao, S.; Niu, B.; Wang, S.; Chen, F. Cloning, overexpression, purification, and characterization of a new iron superoxide dismutase from Jatropha curcas (2013), Biotechnol. Appl. Biochem., 59, 338-345.
[Anju 2013] Anju, A.; Jeswin, J.; Thomas, P.C.; Paulton, M.P.; Vijayan, K.K. Molecular cloning, characterization and expression analysis of cytoplasmic Cu/Zn-superoxide dismutase (SOD) from pearl oyster Pinctada fucata (2013), Fish Shellfish Immunol., 34, 946-950.
[Mahanty 2012] Mahanty, S.; Kaul, T.; Pandey, P.; Reddy, R.A.; Mallikarjuna, G.; Reddy, C.S.; Sopory, S.K.; Reddy, M.K. Biochemical and molecular analyses of copper-zinc superoxide dismutase from a C4 plant Pennisetum glaucum reveals an adaptive role in response to oxidative stress (2012), Gene, 505, 309-317.
[Areekit 2011] Areekit, S.; Kanjanavas, P.; Khawsak, P.; Pakpitchareon, A.; Potivejkul, K.; Chansiri, G.; Chansiri, K. Cloning, expression, and characterization of thermotolerant manganese superoxide dismutase from Bacillus sp. MHS47 (2011), Int. J. Mol. Sci., 12, 844-856.
[Mandelli 2013] Mandelli, F.; Franco Cairo, J.P.; Citadini, A.P.; Buechli, F.; Alvarez, T.M.; Oliveira, R.J.; Leite, V.B.; Paes Leme, A.F.; Mercadante, A.Z.; Squina, F.M. The characterization of a thermostable and cambialistic superoxide dismutase from Thermus filiformis (2013), Lett. Appl. Microbiol., 57, 40-46.
[Gao 2012] Gao, X.; He, C.; Liu, H.; Li, H.; Zhu, D.; Cai, S.; Xia, Y.; Wang, Y.; Yu, Z. Intracellular Cu/Zn superoxide dismutase (Cu/Zn-SOD) from hard clam Meretrix meretrix: its cDNA cloning, mRNA expression and enzyme activity (2012), Mol. Biol. Rep., 39, 10713-10722.
[Wang 2013] Wang, F.; Wu, Q.; Zhang, Z.; Chen, S.; Zhou, R. Cloning, expression, and characterization of iron superoxide dismutase in Sonneratia alba, a highly salt tolerant mangrove tree (2013), Protein J., 32, 259-265.
[Zhu 2013] Zhu, Y.; Wang, G.; Ni, H.; Xiao, A.; Cai, H. Cloning and characterization of a new manganese superoxide dismutase from deep-sea thermophile Geobacillus sp. EPT3 (2013), World J. Microbiol. Biotechnol., 30, 1347-1357.
[Oeztuerk 1999] Oeztuerk, R.; Bozkaya, L.; Atav, E.; Saglam, N.; Tarhan, L. Purification and characterization of superoxide dismutase from Phanerochaete chrysosporium (1999), Enzyme Microb. Technol., 25, 392-399 .
[Rojas-Contreras 2015] Rojas-Contreras, J.A.; de la Rosa, A.P.; De Leon-Rodriguez, A. Expression and characterization of a recombinant psychrophilic Cu/Zn superoxide dismutase from Deschampsia antarctica E. Desv. [Poaceae] (2015), Appl. Biochem. Biotechnol., 175, 3287-3296 .
[Montero-Moran 2015] Montero-Moran, G.M.; Sampedro, J.G.; Saab-Rincon, G.; Cervantes-Gonzalez, M.A.; Huerta-Ocampo, J.A.; De Leon-Rodriguez, A.; Barba de la Rosa, A.P. Biochemical and molecular characterization of a novel Cu/Zn superoxide dismutase from Amaranthus hypochondriacus L. an intrinsically disordered protein (2015), Appl. Biochem. Biotechnol., 176, 2328-2345 .
[Li 2017] Li, M.; Guo, S.; Li, X.; Wang, Q.; Zhu, L.; Yin, C.; Wang, W. Engineering a highly thermostable and stress tolerant superoxide dismutase by N-terminal modification and metal incorporation (2017), Biotechnol. Bioprocess Eng., 22, 725-733 .
[Tuteja 2015] Tuteja, N.; Mishra, P.; Yadav, S.; Tajrishi, M.; Baral, S.; Sabat, S.C. Heterologous expression and biochemical characterization of a highly active and stable chloroplastic CuZn-superoxide dismutase from Pisum sativum (2015), BMC Biotechnol., 15, 3-3 .
[Brennan 2015] Brennan, R.E.; Kiss, K.; Baalman, R.; Samuel, J.E. Cloning, expression, and characterization of a Coxiella burnetii Cu/Zn superoxide dismutase (2015), BMC Microbiol., 15, 99 .
[Umasuthan 2014] Umasuthan, N.; Bathige, S.D.; Thulasitha, W.S.; Qiang, W.; Lim, B.S.; Lee, J. Characterization of rock bream (Oplegnathus fasciatus) cytosolic Cu/Zn superoxide dismutase in terms of molecular structure, genomic arrangement, stress-induced mRNA expression and antioxidant function (2014), Comp. Biochem. Physiol. B, 176, 18-33 .
[Zeinali 2015] Zeinali, F.; Homaei, A.; Kamrani, E. Sources of marine superoxide dismutases characteristics and applications (2015), Int. J. Biol. Macromol., 79, 627-637 .
[Yang 2015] Yang, E.; Yi, S.; Bai, F.; Niu, D.; Zhong, J.; Wu, Q.; Chen, S.; Zhou, R.; Wang, F. Cloning, characterization and expression pattern analysis of a cytosolic copper/zinc superoxide dismutase (SaCSD1) in a highly salt tolerant mangrove (Sonneratia alba) (2015), Int. J. Mol. Sci., 17, E4 .
[Wang 2016b] Wang, Q.F.; Wang, Y.F.; Hou, Y.H.; Shi, Y.L.; Han, H.; Miao, M.; Wu, Y.Y.; Liu, Y.P.; Yue, X.N.; Li, Y.J. Cloning, expression and biochemical characterization of recombinant superoxide dismutase from Antarctic psychrophilic bacterium Pseudoalteromonas sp. ANT506 (2016), J. Basic Microbiol., 56, 753-761 .
[Kan 2017] Kan, G.; Wen, H.; Wang, X.; Zhou, T.; Shi, C. Cloning and characterization of iron-superoxide dismutase in Antarctic yeast strain Rhodotorula mucilaginosa AN5 (2017), J. Basic Microbiol., 57, 680-690 .
[Azadmanesh 2017] Azadmanesh, J.; Trickel, S.R.; Borgstahl, G.E.O. Substrate-analog binding and electrostatic surfaces of human manganese superoxide dismutase (2017), J. Struct. Biol., 199, 68-75 .
[Shrestha 2016] Shrestha, P.; Yun, J.H.; Kim, W.T.; Kim, T.Y.; Lee, W. Cloning, purification, and characterization of recombinant human extracellular superoxide dismutase in SF9 insect cells (2016), Mol. Cells, 39, 242-249 .
[Zeng 2015] Zeng, X.; Cheng, N.; Zheng, X.; Diao, Y.; Fang, G.; Jin, S.; Zhou, F.; Hu, Z. Molecular cloning and characterization of two manganese superoxide dismutases from Miscanthus x giganteus (2015), Plant Cell Rep., 34, 2137-2149 .
[Kumar 2014] Kumar, A.; Kaachra, A.; Bhardwaj, S.; Kumar, S. Copper, zinc superoxide dismutase of Curcuma aromatica is a kinetically stable protein (2014), Process Biochem., 49, 1288-1296 .
[Kumar 2016] Kumar, A.; Sharma, M.; Bhardwaj, P.; Vats, S.; Singh, D.; Kumar, S. Copper, zinc superoxide dismutase from Caragana jubata a thermostable enzyme that functions under a broad pH and temperature window (2016), Process Biochem., 51, 1434-1444 .
[Li 2016c] Li, H.; Feng, Z.; Sun, Y.; Ning, S.; Zhou, W.; Liu, A.; Pan, F.; Zhao, X.; Zhu, H.; Lu, J. Engineering a thermostable iron superoxide dismutase based on manganese superoxide dismutase from Thermus thermophilus (2016), Process Biochem., 51, 39-47 .
[Zhu 2014] Zhu, Y.; Wang, G.; Ni, H.; Xiao, A.; Cai, H. Cloning and characterization of a new manganese superoxide dismutase from deep-sea thermophile Geobacillus sp. EPT3 (2014), World J. Microbiol. Biotechnol., 30, 1347-1357 .